Organism: Homo sapiens

Regulation collected from pathway and interaction resources:
AR (Androgen receptor) regulates transcription of [this gene product] [HTRIdb; PMID 20610535]
CTNNB1 (Catenin beta-1) represses transcription of [this gene product] [TFactS; PMID 10910037]
FOXP3 (Forkhead box protein P3) regulates transcription of [this gene product] [HTRIdb; PMID 20554955]
Binding partners, no direction known: TTC7B [HINT, HuRI; PMID 26571211, 29229838]

Intercellular roles and location: intracellular, plasma membrane, transmembrane

Target: HYCC1
Identifier: Q9BYI3
Protein name: Hyccin